NADH dehydrogenase [ubiquinone] 1 beta subcomplex subunit 10 (gene NDUFB10, UniProt O96000, HMDBP00116, locus 16p13.3); also called CI-PDSW, Complex I-PDSW, NADH-ubiquinone oxidoreductase PDSW subunit

Organism: Homo sapiens
Type: enzyme
Location: Peripheral membrane protein; Mitochondrion inner membrane; Matrix side
General function: Involved in NADH dehydrogenase (ubiquinone) activity
Specific function: Accessory subunit of the mitochondrial membrane respiratory chain NADH dehydrogenase (Complex I), that is believed not to be involved in catalysis. Complex I functions in the transfer of electrons from NADH to the respiratory chain. The immediate electron acceptor for the enzyme is believed to be ubiquinone
Domains: NDUFB10 (PF10249)

Associated metabolites:
NADH

References:
PMID 15489334, PMID 18083107, PMID 11042152, PMID 9878551, PMID 12611891